Receptor: Tbxa2r
Organism: Mus musculus
Protein name: Thromboxane A2 receptor

Ligands in cell-cell communication lists:
Gnai2 (Guanine nucleotide-binding protein G(i) subunit alpha-2): listed by Cain 2020, LIANA mouse consensus, OmniPath ligrecextra, Skelly 2018; PMID 16212421
Tgm2 (Protein-glutamine gamma-glutamyltransferase 2): listed by Cain 2020, LIANA mouse consensus, OmniPath ligrecextra, Skelly 2018; PMID 32196115
Ghrl (Appetite-regulating hormone): listed by LIANA mouse consensus, NicheNet v1; predicted
Agt (Angiotensinogen): listed by NicheNet v1; predicted
Avp (Vasopressin-neurophysin 2-copeptin): listed by NicheNet v1; predicted
Cck (Cholecystokinin): listed by NicheNet v1; predicted
Edn1 (Endothelin-1): listed by NicheNet v1; predicted
Edn2 (Endothelin-2): listed by NicheNet v1; predicted
Edn3 (Endothelin-3): listed by NicheNet v1; predicted
F2 (Prothrombin): listed by NicheNet v1; predicted
Gast (Gastrin): listed by NicheNet v1; predicted
Gcg (Pro-glucagon): listed by NicheNet v1; predicted
Gnrh1 (Progonadoliberin-1): listed by NicheNet v1; predicted
Grp (Gastrin-releasing peptide): listed by NicheNet v1; predicted
Hcrt (Hypocretin neuropeptide precursor): listed by NicheNet v1; predicted
Nmb (Neuromedin-B): listed by NicheNet v1; predicted
Npff (Pro-FMRFamide-related neuropeptide FF): listed by NicheNet v1; predicted
Nts (Neurotensin/neuromedin N): listed by NicheNet v1; predicted
Oxt (Oxytocin-neurophysin 1): listed by NicheNet v1; predicted
Pmch (Pro-MCH): listed by NicheNet v1; predicted
Prok1 (Prokineticin-1): listed by NicheNet v1; predicted
Qrfp (Orexigenic neuropeptide QRFP): listed by NicheNet v1; predicted
Saa1 (Serum amyloid A-1 protein): listed by NicheNet v1; predicted
TXA2 (made or released through Tbxas1): listed by CellChatDB v2; Prostaglandin signalling; non-protein signaling; PMID 34949672, 9087816
Thromboxane A2: listed by MEBOCOST; metabolite receptor; PMID 9774254
Trh (Pro-thyrotropin-releasing hormone): listed by NicheNet v1; predicted
Uts2 (Urotensin-2): listed by NicheNet v1; predicted
Uts2b (Urotensin-2B): listed by NicheNet v1; predicted
Xcl1 (Lymphotactin): listed by NicheNet v1; predicted